Automatic matches of the figure's words to Homo sapiens gene names (unchecked): GRB2, SHC1, CDK5, AKT1, EGFR

Caption: Frequent amplification and overexpression of multiple EGFR-family-signaling components in non-small cell lung cancer (NSCLC). Diagram highlighting the interaction of EGFR, SHC1, CDK5, SHC1 and MYC in the EGFR family-signaling pathway. Altered components are shaded grey. The table summarizes the number and specific samples with amplification and overexpression of each pathway component. The total represents the number of samples with at least one pathway component amplified and overexpressed.
Paper: DNA amplification is a ubiquitous mechanism of oncogene activation in lung and other cancers. WW Lockwood, et al. Oncogene. ;27(33):4615-4624. PMC2849646, F3
Pathway figure: Frequent amplification and overexpression of multiple EGFR-family-signaling components in non-small cell lung cancer (NSCLC)
